Source: MetaCyc pathway diagram

Processes:
1. 2-(2-carboxy-4-methylthiazol-5-yl)ethyl phosphate + 2 H+ + HMP-PP => thiamine phosphate + CO2 + diphosphate
   catalysed by: ThiE
2. thiamine phosphate + ATP => thiamine diphosphate + ADP
   catalysed by: ThiL; ThiL (needs or is activated by ammonium, Rb+, K+, Mg2+) (inhibited by ADP, AMP, diphosphate, p-chloromercuribenzoate, N-ethylmaleimide, pyrithiamine phosphate, EDTA)

Pathway name: thiamine diphosphate biosynthesis II (Bacillus)

Identifier: PWY-6893
